Organisms with evidence: Arabidopsis thaliana
Source: PlantCyc 17.0

Reaction steps:
1. L-tyrosine + 2-oxoglutarate <=> 3-(4-hydroxyphenyl)pyruvate + L-glutamate (EC 2.6.1.1, 2.6.1.57, 2.6.1.5, 2.6.1.27)
   enzyme: aromatic-amino-acid transaminase [Arabidopsis thaliana], encoded by ACS12 (AT5G51690); evidence: PMID 12968022. Note: When recombinantly expressed in E. coli, this enzyme was shown not to have ACS activity.
   enzyme: L-tyrosine:2-oxoglutarate aminotransferase [Arabidopsis thaliana], encoded by TAA1 (AT1G70560); evidence: PMID 18394996, 18394997. Note: The TAA1 protein is involved in the formation of indole-3-pyruvate, a precursor to indole-3-acetate (IAA), a biologically important auxin that acts as a phytohormone in many plant species [PMID 18394996, 18394997, 15749753]. In vitro assays reveal that this pyridoxal 5'-phosphate (PLP)-dependent aminotransferase can act on a number of different L-amino acids, including L-phenylalaine, L-tyrosine, L-leucine, L-alanine, L-methionine, and L-glutamine using either pyruvate or 2-oxoglutarate as a cosubstrate. However, enzymatic assays, in silico docking experiments, and mutant phenotypic analyses all suggest that L-tryptophan is the in vivo substrate for this enzyme [PMID 18394996, 18394997]. TAA1 has a Km of 0.29 mM and a Vmax of 12.9 μM/min when tested with L-tryptophan and pyruvate. It is unclear whether pyruvate or 2-oxoglutarate is the more biologically relevant cosubstrate for this enzyme. The gene encoding this protein was identified in screens for shade avoidance mutants and mutants with a weak ethylene insensitivity suggesting that the auxin synthesized through a TAA1-mediated pathway is particularly important for the responses to specific environmental and hormonal stimuli. In addition, normal developmental processes, such as embryogenesis, that require proper auxin levels, are disrupted when TAA1 and one or more of its closely related family members (i.e. TAR1 and TAR2) are knocked-out in Arabidopsis plants. This enzyme activity appears to be widely distributed in the plant kingdom, based on the ability of enzymatic extracts from 30 different species distributed among 16 families, to catalyze the formation of IPA in a transaminase reaction. Three species of algae also have this activity.
   enzyme: tyrosine aminotransferase [Anchusa officinalis], gene not recorded; inhibited by α-aminooxy-β-phenylpropanoate, carboxymethoxylamine, (R)-3-(3,4-dihydroxyphenyl)lactate
   enzyme: L-tyrosine transaminase [Berberis stolonifera], gene not recorded; activated by pyridoxal 5'-phosphate. Note: L-tyrosine and L-dopa transamination were first reported from Papaver somniferum. A later study found that both activities occur in cell cultures of a large number of species known to produce isoquinoline alkaloids. Activity was highest in Berberis wilsoniae, Berberis stolonifera, Thalictrum delavayi and Meconopsis cambrica. The enzyme from Berberis stolonifera was partially purified and assayed in the presence of pyridoxal 5'-phosphate and 2-oxoglutarate. The enzyme had a pH optimum of 7.5, and was slightly less active with L-dopa (85%) compared with L-tyrosine.
   enzyme: tyrosine aminotransferase [Anchusa officinalis], gene not recorded; inhibited by (R)-3-(3,4-dihydroxyphenyl)lactate, α-aminooxy-β-phenylpropanoate, carboxymethoxylamine
   enzyme: tyrosine aminotransferase [Prunella vulgaris], encoded by tat; located in cytosol; evidence: PMID 28687763. Note: A tyrosine aminotransferase involved in rosmarinic acid biosynthesis was isolated from Prunella vulgaris, a popular medicinal plant. The gene encoding the protein was identified based on its homology to orthologous enzymes. Transcription occurred in all tested organs (roots, stems, leaves, and spikes), with the highest transcription in root tissues, followed by leaves. The enzyme was localized to the cytoplasm. The gene was cloned and expressed in Escherichia coli, and the recombinan enzyme was purified and characterized. The enzyme could use L-tyrosine, L-phenylalanine, and L-tryptophan to varying degrees as amino donors and use 2-oxoglutarate, pyruvate, oxaloacetate, and phenylpyruvate to diverse degrees as amino acceptors. However, with With 2-oxoglutarate as the amino acceptor, the enzyme had a clear preference for L-tyrosine. The catalytic efficiency (kcat/Km) for L-tyrosine was 20- and 23-fold greater than that of L-phenylalanine and L-tryptophan. By using an antisense/sense expression-based approach it was possible to show that reduced expression of the enzyme resulted in a decrease in rosmarinate levels by 36–92%.
2. geranyl pyrophosphate + 7 3-methylbut-3-en-1-yl pyrophosphate => all-trans-nonaprenyl pyrophosphate + 7 pyrophosphate (EC 2.5.1.84)
   enzyme: solanesyl diphosphate synthase [Arabidopsis thaliana], encoded by SPS1 (AT1G78510); located in endoplasmic reticulum; evidence: PMID 12437513, 15653808, 15784989. Note: The Arabidopsis thaliana SPS1 gene was shown to encode a protein with polyprenyl diphosphate synthase activity [PMID 12437513, 15653808]. This was assessed both by phenotypical complementation of the Schizosaccharomyces pombe mutant strain Δdps1 and Δdls1 (note that the recombinant protein was a 45-aminoacid mitochondrial targeting signal from Ppt1, which is known to be located in the mitochondria) and the purification and assay of a recombinant form of the protein. In the latter experiment, it was shown that the enzyme can use FPP or GGPP as substrate and catalyzes the formation of a variety of polyprenyl diphosphate products ranging from C25 (geranylgeranyl pyrophosphate) to C45 (all-trans-nonaprenyl diphosphate) (SPP) but the majority is released as SPP especially when GGPP is used as the substrate. Further enzyme characterization demonstrated that GGPP is preferred as a substrate over FPP. Arabidopsis thaliana possesses two isozymes that catalyze the same reaction. SPS2 supplies the precursor of the plastoquinone side-chain, while SPS1 contributes to the biosynthesis of the ubiquinone side-chain.
   enzyme: solanesyl pyrophosphate synthase [Arabidopsis thaliana], encoded by SPS2 (AT1G17050); located in chloroplast; evidence: PMID 15653808, 12437513, 15784989. Note: The Arabidopsis thaliana SPS2 gene was shown to encode a protein with polyprenyl diphosphate synthase activity. This was assessed by phenotypical complementation of the Schizosaccharomyces pombe mutant strains Δdps1 and Δdls1 (note that the recombinant protein was a 45-aminoacid mitochondrial targeting signal from Ppt1, which is known to be located in the mitochondria) and the purification and assay of a recombinant form of the protein. Arabidopsis thaliana possesses two isozymes that catalyze the same reaction. SPS2 supplies the precursor of the plastoquinone side-chain, while SPS1 contributes to the biosynthesis of the ubiquinone side-chain. Characterization of the enzyme in vitro shows that SPS2 can use FPP or GGPP as substrates and catalyzes the formation of a variety of polyprenyl diphosphate products ranging from C25 (geranylgeranyl pyrophosphate) to C45 (all-trans-nonaprenyl diphosphate) (SPP) but the majority is released as SPP, especially when GGPP is used as the substrate. GGPP is the preferred substrate over FPP for SPS2 and SPS1
3. 3-(4-hydroxyphenyl)pyruvate + dioxygen => CO2 + homogentisate (EC 1.13.11.27)
   enzyme: 4-hydroxyphenylpyruvate dioxygenase [Arabidopsis thaliana], gene not recorded; located in cytosol; evidence: PMID 10198110, 9701587. Note: Plant 4- hydroxyphenylpyruvate dioxygenase (HPPD) has been genetically and biochemically demonstrated involved in tocopherol and plastoquinone biosynthesis. In mammals and non-photosynthetic bacteria, however, HPPD is involved in tyrosine degradation. Plant HPPD may also be involved in tyrosine degradation. HPPD has been purified from Arabidopsis and carrot, and it appears as a homodimer in both species. However, maize HPPD was reported a monomer. Unlike all other enzymes of the tocopherol biosynthesis pathway, which are localized in the chloroplast, the Arabidopsis and carrot HPPDs are both shown localized in the cytosol. HPPD is encoded by a single copy gene in Arabidopsis.
4. all-trans-nonaprenyl pyrophosphate + homogentisate + H+ => 2-methyl-6-all-trans-nonaprenyl-1,4-benzoquinol + CO2 + pyrophosphate (EC 2.5.1.117)
   enzyme: homogentisate solanesyltransferase [Arabidopsis thaliana], encoded by PDS2 (AT3G11945); located in chloroplast envelope; evidence: PMID 16989822, 20400515. Note: This enzyme functions as a homogentisate prenyltransferase when expressed heterologously in membrane fractions of E.coli with an enzymatic activity of 5 pmol min^-1 mg^-1 protein. This enzyme works best with homogentisate as a prenyl acceptor. Under initial experimental conditions, the protein seemed to have the highest activity with farnesyl diphosphate and geranylgeranyl diphosphate. However, the addition of of 0.12 mM n-dodecyl b-D-maltoside significantly increased the activity of the enzyme toward solanesyl diphosphate (SDP), most likely because this detergent solubilized the long chain SDP compound. Based on studies of HST from Chlamydomonas reinhardtii, spinach, and Arabidopsis, a model for the mechanism of this enzyme has been proposed. It is hypothesized the HST binds to prenyl diphosphate in distinct manners to form at least two alternative complexes that go on to react differently with homogentisate and prenylate it prior to or after it becomes decarboxylated. It is also supposed that the larger SDPsubstrate binds tightly and preferentially in the mode that favors prenylation with decarboxylation.. Overexpression of this HST enzyme in Arabidopsis plants causes increased accumuation of plastoquinone-9 and, surprisingly, tocochromanols (primarily α-tocopherol). While the former is likely due to the activity of HST with SDP, directly upstream of plastoquinone-9 biosynthesis, the effect of HST on tocopherol accumulation is hypothesized to be indirect.
   enzyme: homogentisate solanyltransferase [Spinacia oleracea], gene not recorded
5. S-adenosyl-L-methionine + 2-methyl-6-all-trans-nonaprenyl-1,4-benzoquinol => plastoquinol-9 + S-adenosyl-L-homocysteine + H+ (EC 2.1.1.295)
   enzyme: 2-methyl-6-solanyl-1,4-benzoquinone methyltransferase [Arabidopsis thaliana], encoded by VTE3 (AT3G63410); located in chloroplast; evidence: PMID 14508009. Note: The vte3 mutant plants have a significant decrease in alpha and gamma-tocopherol content, and an increase of beta and delta-tocopherol content. It provided genetic evidence that the vte3 locus is responsible for the MPBQ methyltransferase activity and is involved in tocopherol biosynthesis. In addition, plastoquinone level is also significantly decreased in the vte3 mutants which indicates that vte3 is also involved in plastoquinone biosynthesis. Vte3 was expressed in E.coli and in-vitro assay demonstrated that it encodes the MPBQ/MSBQ methyltransferase and the enzyme uses both MPBQ and MSBQ as substrates.

Genes (7): ACS12, TAA1, tat, SPS1, SPS2, PDS2, VTE3

This is the pathway superpathway of plastoquinol biosynthesis

Identifier: PWY-5864
Pathway class: Plastoquinol Biosynthesis
Sub-pathways: 3-(4-hydroxyphenyl)pyruvate biosynthesis; nonaprenyl pyrophosphate biosynthesis I; plastoquinol-9 biosynthesis I
Linked pathways: (2E,6E)-farnesyl pyrophosphate -> trans, trans-farnesyl pyrophosphate biosynthesis
References: PMID 7022156, 12123828

Summary:
Plastoquinone, like ubiquinone, is a benzoquinone electron carrier. Plastoquinone is a member of the photosynthetic electron transport chain and is also a cofactor involved in the desaturation of phytoene in the synthesis of carotenoid, a photosynthetic pigment. It is found in higher plants, cyanobacteria and red, brown and green algae. Plastoquinone was isolated originally in in 1946 from alfalfa, but wasn't identified at the time. It was rediscovered in 1959 and its structure described in the same year (see [PMID 7022156]). The committed step in plastoquinone biosynthesis is condensation of homogentisate (providing the aromatic head) and solanesyl pyrophosphate (providing the hydrophobic prenyl tail). An analogous reaction is found in the pathway for vitamin E biosynthesis. There is some indication that the pathway for plastoquinone biosynthesis in cyanobacteria may be different than that of plants. Inactivation of the cyanobacterial 4-hydroxyphenylpyruvate dioxygenase, which catalyzes the conversion of p-hydroxyphenylpyruvate to homogentisate, while abolishing tocopherol biosynthesis, had no effect on the synthesis of plastoquinone [PMID 12123828]. This finding suggests that plastoquinone may be synthesized in cyanobacteria by a different pathway. However, such an alternative pathway has not been described.
